SynGO synapse annotation of Grik1
Organism: Rattus norvegicus
Type: Gene Ontology causal activity model
Rationale: Kainate receptor GluR5 (=GRIK1). rule: NAS_MFCC-BP rationale: Protein has ligand-gated ion channel receptor activity and is localized in the presynaptic membrane (shown with high-resolution technique). The inference to term ligand-gated ion channel activity involved in regulation of presynaptic membrane potential (GO:0099507) is trivial and non-controversial. Pinf_CC: [P22756] SyNGO ID 1114 (PMID:16360275, EM). Experimental description: Isolation and expression of GluR-5 clones ForPCR (MullisandFalooona, 1987),oligonucleotideprimersandreaction conditionswereasdescribed(Keinanenetal.,1990).RatforebraincDNA was used as a template. The PCR product (- 500 bp) was gel-purified, cleaved with EcoRI and KpnI, subcloned into doubly cut M13mpl9 RF- DNA (Yanisch-Perronetal.,1985)andsequenced(Sangeretal.,1977). A PCR-generatedDNA fragmentofaGluR-5specificM 13subclonewas internalylabelledwith[3P]dCTPtoaspecificactivityof2x 109/Igand usedasaprobetoscreenaratforebraincDNA libraryconstructedinX- Zap (Stratagene). Five independent cDNAs from these screens were subclonedintopBluescriptSK plasmidvectors(Stratagene,CA) orM13mpl8 andmpl9RF-DNA (Yanisch-Perronetal.,1985)andthesesubcloneswere used for sequence analysis (Sanger et al., 1977). Expression constructs of GluR-5-2 specifying different C-termini were engineered by subcloning 3' BamnHI-AoI or BamHI-EcoRI fragments encoding C-termini of GluR-5-2aor-2-c,respectively,anda5'HindLH-BamHI fragmentdirectly intoamammalianexpressionvectorwithaCMV promoter(Gormanetal., 1990).TheheterogeneityconcerningglutamineandargininecodonsinTM2 wasgeneratedbyexchanginga400bpBspEI-MscIfragmentcoveringTM regionsItoImofeditedandnon-editedGIuR-5cDNA clones. Theconstructs wereusedtotransfecthumanembryonickidneycels293(ATCC CRL 1573)asdescribed(ChenandOkayama, 1987;Pritcheletal.,1989).These were subjected to binding studies and electrophysiology.
Gene products: Grik1

Annotated activities:
1. ligand-gated monoatomic ion channel activity involved in regulation of presynaptic membrane potential, enabled by Grik1 [author statement without traceable support, cell-based assay, over expression analysis, patch-clamp recording: PMID 1373382]